Type: protein
Organism: Homo sapiens

Curated causal relations that act on it:
PCDHA10 (Protocadherin alpha-10) up-regulates the activity of [this protein] by binding.
  Evidence (PMID 16697637; Homo sapiens, central nervous system): The clustered protocadherins comprise the largest subfamily of the cadherin superfamily and are predominantly expressed in the nervous system. Pcdh-alpha proteins interact with beta1-integrin to promote cell adhesion. They also form oligomers with Pcdh-gamma proteins at the same membrane sites.

PCDHA2 (Protocadherin alpha-2) up-regulates the activity of [this protein] by binding.
  Evidence (PMID 16697637; Homo sapiens, central nervous system): The clustered protocadherins comprise the largest subfamily of the cadherin superfamily and are predominantly expressed in the nervous system. Pcdh-alpha proteins interact with beta1-integrin to promote cell adhesion. They also form oligomers with Pcdh-gamma proteins at the same membrane sites.

Regulated entity: PCDHGA11
Identifier: Q9Y5H2
Protein name: Protocadherin gamma-A11